MNXR186083: reaction in the MetaNetX namespace

Reaction: ACP + 2-oxo-3-(phosphooxy)propyl 8-methyl-3-oxononanoate = an 8-methyl-3-oxononanoyl-[acp] + dihydroxyacetone phosphate
Not balanced or not checked.
Compounds:
- ACP (MNXM740696; seedM:cpd11493)
- 2-oxo-3-(phosphooxy)propyl 8-methyl-3-oxononanoate (MNXM818418; chebi:233602), C13H21O8P, charge -2, SMILES CC(C)CCCCC(=O)CC(=O)OCC(=O)COP(=O)([O-])[O-]
- an 8-methyl-3-oxononanoyl-[acp] (MNXM743774; metacycM:8-methyl-3-oxononanoyl-ACP), C24H41N3O10PS*2, charge -1, SMILES [*]N[C@@H](COP(=O)([O-])OCC(C)(C)[C@@H](O)C(=O)NCCC(=O)NCCSC(=O)CC(=O)CCCCC(C)C)C([*])=O
- dihydroxyacetone phosphate (MNXM77; chebi:57642), C3H5O6P, charge -2, SMILES O=C(CO)COP(=O)([O-])[O-]

The same reaction in each source database:
- ModelSEED rxn45070: Glycerone-phosphate + 8-methyl-3-oxononanoyl-ACP = ACP + 2-oxo-3-(phosphooxy)propyl 8-methyl-3-oxononanoate
